MetaCyc pathway: pentose phosphate pathway

10 reactions in ModelSEED biochemistry, ordered through shared intermediates.

1. rxn00604 | D-glucose-6-phosphate:NADP+ 1-oxidoreductase | NADP + D-glucose-6-phosphate <=> NADPH + H+ + 6-phospho-D-glucono-1-5-lactone | EC 1.1.1.363, 1.1.1.49; dG'0 -1.0 +/- 1.1 kcal/mol (openTECR)
2. rxn01476 | 6-Phospho-D-glucono-1,5-lactone lactonohydrolase | H2O + 6-phospho-D-glucono-1-5-lactone => H+ + 6-Phospho-D-gluconate | EC 3.1.1.31; dG'0 -5.3 +/- 0.4 kcal/mol (eQuilibrator)
3. rxn01115 | 6-phospho-D-gluconate:NADP+ 2-oxidoreductase (decarboxylating) | NADP + 6-Phospho-D-gluconate <=> NADPH + CO2 + D-Ribulose5-phosphate | EC 1.1.1.351, 1.1.1.44
4. rxn01116 | D-Ribulose-5-phosphate 3-epimerase | D-Ribulose5-phosphate <=> D-Xylulose5-phosphate | EC 5.1.3.1; dG'0 -0.2 +/- 0.3 kcal/mol (openTECR)
5. rxn01200 | Sedoheptulose-7-phosphate:D-glyceraldehyde-3-phosphate glycolaldehyde transferase | Glyceraldehyde3-phosphate + Sedoheptulose7-phosphate <=> ribose-5-phosphate + D-Xylulose5-phosphate | EC 2.2.1.1; dG'0 0.3 +/- 0.3 kcal/mol (openTECR)
6. rxn00777 | D-ribose-5-phosphate aldose-ketose-isomerase | ribose-5-phosphate <=> D-Ribulose5-phosphate | EC 5.3.1.6; dG'0 0.7 +/- 0.3 kcal/mol (openTECR)
7. rxn01333 | sedoheptulose-7-phosphate:D-glyceraldehyde-3-phosphate glyceronetransferase | Glyceraldehyde3-phosphate + Sedoheptulose7-phosphate <=> D-fructose-6-phosphate + D-Erythrose4-phosphate | EC 2.2.1.2; dG'0 0.0 +/- 0.3 kcal/mol (openTECR)
8. rxn29919 | TRANSALDOL-RXN.d | Glyceraldehyde3-phosphate + Sedoheptulose7-phosphate <=> D-Erythrose4-phosphate + beta-D-Fructose 6-phosphate | EC 2.2.1.2; dG'0 0.0 +/- 0.3 kcal/mol (openTECR)
9. rxn15271 | beta-D-Fructose 6-phosphate:D-glyceraldehyde-3-phosphate glycolaldehyde transferase | Glyceraldehyde3-phosphate + beta-D-Fructose 6-phosphate <=> D-Xylulose5-phosphate + D-Erythrose4-phosphate | EC 2.2.1.1; dG'0 1.8 +/- 0.4 kcal/mol (openTECR)
10. rxn01975 | beta-D-Glucose-6-phosphate:NADP+ 1-oxoreductase | NADP + beta-D-Glucose 6-phosphate <=> NADPH + H+ + 6-phospho-D-glucono-1-5-lactone | EC 1.1.1.49; dG'0 -1.0 +/- 1.1 kcal/mol (openTECR)

Classes: Pentose Phosphate Pathways; ; Sugar Degradation; Carbohydrate Degradation; Generation of Precursor Metabolite and Energy; Degradation/Utilization/Assimilation

Contained in: superpathway of glucose and xylose degradation

Contains: pentose phosphate pathway (non-oxidative branch); pentose phosphate pathway (oxidative branch) I; pentose phosphate pathway (partial)